Operon: trkA
Organism: Escherichia coli K-12 MG1655
Source: RegulonDB 14.5
Location: 3436518-3437894, forward strand
Promoter sequences: the transcription start is the capital letter

Genes in order:
1. trkA (b3290): NAD-binding component of Trk potassium transporters

Transcription units:
- trkA, from promoter trkAp. Weak evidence.
